kcnj11l (ZFIN:ZDB-GENE-050222-2)
GO-CAM causal activity model. Organism: Danio rerio.

Annotated activities:
- kcnj11l has potassium channel activity [direct assay: PMID 16317080]
Other statements:
- kcnj11l (located in plasma membrane) [physical interaction: PMID 16317080]